TMEM41B (transmembrane protein 41B)
Signalling relations curated in SPIKE. Organism: Homo sapiens.

Interacts with: PTP4A3 (Y2H) [PMID 17145710, 17353931]